Organism: Homo sapiens
Source: CORUM
Purification: coimmunoprecipitation; mass spectrometry studies of complexes
Reference: PMID 11101529

Subunits (30):
- BCAS2 (BCAS2 pre-mRNA processing factor): Pre-mRNA-splicing factor SPF27
- BZW1 (basic leucine zipper and W2 domains 1): eIF5-mimic protein 2
- CDC5L (cell division cycle 5 like): Cell division cycle 5-like protein
- CWC15 (CWC15 spliceosome associated protein): Spliceosome-associated protein CWC15 homolog
- DYNC1H1 (dynein cytoplasmic 1 heavy chain 1): Cytoplasmic dynein 1 heavy chain 1
- GCN1 (GCN1 activator of EIF2AK4): Stalled ribosome sensor GCN1
- HSPA8 (heat shock protein family A (Hsp70) member 8): Heat shock cognate 71 kDa protein
- ILF2 (interleukin enhancer binding factor 2): Interleukin enhancer-binding factor 2
- PLRG1 (pleiotropic regulator 1): Pleiotropic regulator 1
- PPM1D (protein phosphatase, Mg2+/Mn2+ dependent 1D): Protein phosphatase 1D
- PPP1CA (protein phosphatase 1 catalytic subunit alpha): Serine/threonine-protein phosphatase PP1-alpha catalytic subunit
- PRKDC (protein kinase, DNA-activated, catalytic subunit): DNA-dependent protein kinase catalytic subunit
- PRPF19 (pre-mRNA processing factor 19): Pre-mRNA-processing factor 19
- RBMX (RNA binding motif protein X-linked): RNA-binding motif protein, X chromosome
- SCAF8 (SR-related CTD associated factor 8): SR-related and CTD-associated factor 8
- SF3B1 (splicing factor 3b subunit 1): Splicing factor 3B subunit 1
- SF3B2 (splicing factor 3b subunit 2): Splicing factor 3B subunit 2
- SF3B4 (splicing factor 3b subunit 4): Splicing factor 3B subunit 4
- SFI1 (SFI1 centrin binding protein): Protein SFI1 homolog
- SFPQ (splicing factor proline and glutamine rich): Splicing factor, proline- and glutamine-rich
- SNRPA (small nuclear ribonucleoprotein polypeptide A): U1 small nuclear ribonucleoprotein A
- SNRPA1 (small nuclear ribonucleoprotein polypeptide A'): U2 small nuclear ribonucleoprotein A'
- SNRPD1 (small nuclear ribonucleoprotein D1 polypeptide): Small nuclear ribonucleoprotein Sm D1
- SNRPD2 (small nuclear ribonucleoprotein D2 polypeptide): Small nuclear ribonucleoprotein Sm D2
- SNRPD3 (small nuclear ribonucleoprotein D3 polypeptide): Small nuclear ribonucleoprotein Sm D3
- SRRM1 (serine and arginine repetitive matrix 1): Serine/arginine repetitive matrix protein 1
- SRSF1 (serine and arginine rich splicing factor 1): Serine/arginine-rich splicing factor 1
- SRSF2 (serine and arginine rich splicing factor 2): Serine/arginine-rich splicing factor 2
- TCF4 (transcription factor 4): Transcription factor 4
- TOP2A (DNA topoisomerase II alpha): DNA topoisomerase 2-alpha

Complex: CDC5L complex
The CDC5L complex incorporates into the spliceosome in an ATP-dependent step. This complex is required for the second catalytic step of pre-mRNA splicing. Immunodepletion of the CDC5L complex from HeLa nuclear extract inhibits the formation of pre-mRNA splicing products in vitro but does not prevent spliceosome assembly.
Functions: RNA binding; nucleus; RNA splicing
